KRT6A: pathway-derived functional interactions
Reactome functional interaction network. Organism: Homo sapiens.

KRT6A is acted on by [expression control] BATF, FOS, FOXA1, FOXA2, HDAC2, HNF4A, HNF4G, MYC, PAX5, RXRA, SPI1, STAT3, TCF12, YY1.
KRT6A is functionally linked, without direction, to [same complex, shared input] KRT10, KRT12, KRT13, KRT14, KRT15, KRT16, KRT17, KRT18, KRT19, KRT20, KRT23, KRT24, KRT25, KRT26, KRT27, KRT28, KRT31, KRT32, KRT33A, KRT33B, KRT34, KRT35, KRT36, KRT37, KRT38, KRT39, KRT40, KRT9.